RHEA:32719: homomethionine N-monooxygenase

Enzyme classification: EC 1.14.14.42, homomethionine N-monooxygenase
Equation: L-dihomomethionine + 2 reduced [NADPH--hemoprotein reductase] + 2 O2 = (E)-5-(methylsulfanyl)pentanal oxime + 2 oxidized [NADPH--hemoprotein reductase] + CO2 + 3 H2O + 2 H(+)
Participants:
- L-dihomomethionine [L-dihomomethionine zwitterion]: CHEBI:134632; formula C7H15NO2S, charge 0; SMILES CSCCCC[C@H]([NH3+])C(=O)[O-]
- 2 x reduced [NADPH--hemoprotein reductase]: GENERIC:11964; reactive part FMNH2 (CHEBI:57618)
- 2 x O2 [dioxygen]: CHEBI:15379; formula O2, charge 0; SMILES O=O
- (E)-5-(methylsulfanyl)pentanal oxime: CHEBI:134682; formula C6H13NOS, charge 0; SMILES CSCCCC/C=N/O
- CO2 [carbon dioxide]: CHEBI:16526; formula CO2, charge 0; SMILES O=C=O
- 2 x oxidized [NADPH--hemoprotein reductase]: GENERIC:11965; reactive part FMN (CHEBI:58210)
- 2 x H(+) [hydron]: CHEBI:15378; formula H, charge 1; SMILES [H+]
- 3 x H2O [water]: CHEBI:15377; formula H2O, charge 0; SMILES O
Reaction SMILES (left to right): CSCCCC[C@H]([NH3+])C(=O)[O-].CC1=C(C)C=C2C(=C1)NC1=C(NC(=O)NC1=O)N2C[C@H](O)[C@H](O)[C@H](O)COP(=O)([O-])[O-].CC1=C(C)C=C2C(=C1)NC1=C(NC(=O)NC1=O)N2C[C@H](O)[C@H](O)[C@H](O)COP(=O)([O-])[O-].O=O.O=O>>CSCCCC/C=N/O.CC1=C(C)C=C2C(=C1)/N=C1/C(=O)[N-]C(=O)N=C1N2C[C@H](O)[C@H](O)[C@H](O)COP(=O)([O-])[O-].CC1=C(C)C=C2C(=C1)/N=C1/C(=O)[N-]C(=O)N=C1N2C[C@H](O)[C@H](O)[C@H](O)COP(=O)([O-])[O-].O=C=O.[H]O[H].[H]O[H].[H]O[H].[H+].[H+]
Status: approved, chemically balanced.
Gene Ontology function: GO:0120526 homomethionine N-monooxygenase activity
Cross-references: MetaCyc RXNQT-4309; KEGG R08670
Comment: Multi-step reaction: RHEA:25682 + RHEA:25702 + RHEA:25706
Specific form of: an L-polyhomomethionine + 2 reduced [NADPH--hemoprotein reductase] + 2 O2 = an (E)-omega-(methylsulfanyl)-alkanal oxime + 2 oxidized [NADPH--hemoprotein reductase] + CO2 + 3 H2O + 2 H(+) (RHEA:51972)

Enzymes curated in Swiss-Prot (1 proteins, 1 organisms):
- Arabidopsis thaliana (Mouse-ear cress): CYP79F1, Dihomomethionine N-hydroxylase (Q949U1; experimental; PMID:11133994, PMID:12609033)

Literature: PMID:12609033, PMID:11133994
